# KEGG_TYROSINE_METABOLISM

Organism: Arabidopsis thaliana
Source: PlantGSEA

Tyrosine metabolism

Genes (24):
- AAS (Pyridoxal phosphate (PLP)-dependent transferases superfamily protein)
- ADH1 (alcohol dehydrogenase 1)
- ALDH5F1 (aldehyde dehydrogenase 5F1)
- ASP1 (aspartate aminotransferase 1)
- ASP2 (aspartate aminotransferase 2)
- ASP3 (aspartate aminotransferase 3)
- ASP4 (aspartate aminotransferase 4)
- ASP5 (aspartate aminotransferase 5)
- AT1G12050 (fumarylacetoacetase)
- AT1G22430 (GroES-like zinc-binding dehydrogenase family protein)
- AT1G22440 (Zinc-binding alcohol dehydrogenase family protein)
- AT1G32780 (GroES-like zinc-binding dehydrogenase family protein)
- AT1G64710 (GroES-like zinc-binding alcohol dehydrogenase family protein)
- AT2G42490 (Copper amine oxidase family protein)
- AT3G27180 (S-adenosyl-L-methionine-dependent methyltransferases superfamily protein)
- AT4G09520 (Cofactor-independent phosphoglycerate mutase)
- AT4G22110 (GroES-like zinc-binding dehydrogenase family protein)
- AT5G36160 (Tyrosine transaminase family protein)
- AT5G42250 (Zinc-binding alcohol dehydrogenase family protein)
- HISN6B (HISTIDINE BIOSYNTHESIS 6B)
- HOT5 (GroES-like zinc-binding dehydrogenase family protein)
- PDS1 (4-hydroxyphenylpyruvate dioxygenase)
- TAT7 (Tyrosine transaminase family protein)
- TYRDC (L-tyrosine decarboxylase)

Collection: other
